# Deleted entry
EC 3.4.21.51
Class: Hydrolases > Acting on peptide bonds (peptidases) > Serine endopeptidases

Comment:
Deleted entry: Leukocyte-membrane neutral endopeptidase

History:
EC 3.4.21.51 created 1984, deleted 1992
